Relations of Homo sapiens TAS2R10 in Comparative Toxicogenomics Database, through Pathway Commons

TAS2R10 is affected by aflatoxin B1 [PMID 27153756]; amiodarone [PMID 19774075]; atrazine [PMID 22378314]; bisphenol A [PMID 33670352]; cisplatin [PMID 27392435]; ethanol [PMID 23378141]; folic acid [PMID 23378141]; methylisothiazolinone [PMID 31629900]; nickel sulfate [PMID 22714537]; sodium arsenite [PMID 29301061].